# serine incorporator 1
KEGG ortholog K23544
Symbol: SERINC1

## Functional classification
  KEGG Orthology (KO) > Brite Hierarchies > Protein families: genetic information processing > Membrane trafficking
  Membrane trafficking > Endosome - Golgi transport > Others > Others

## Genes in model organisms
  Homo sapiens (human): SERINC1
  Mus musculus (house mouse): Serinc1
  Drosophila melanogaster (fruit fly): Serinc
  Caenorhabditis elegans (nematode): R11H6.2, Y57E12AL.1
  Saccharomyces cerevisiae (budding yeast): TMS1
  Arabidopsis thaliana (thale cress): AT1G16180, AT2G33205, AT3G06170, AT3G24460
  Rattus norvegicus (rat): Serinc1
  Danio rerio (zebrafish): serinc1
  Schizosaccharomyces pombe (fission yeast): SPOM_SPAPB1A10.07C
  Oryza sativa japonica (Japanese rice): 4325348, 4330983, 4333235, 4336342

## Cross-references
  TC: 9.A.29.3

## References
  Grossman TR et al. Identification of a ubiquitous family of membrane proteins and their expression in mouse brain. J Exp Biol 203:447-57 (2000)
